(R)-pantothenate biosynthesis in Akkermansia muciniphila (strain ATCC BAA-835 / DSM 22959 / JCM 33894 / BCRC 81048 / CCUG 64013 / CIP 107961 / Muc)

Class: Cofactor biosynthesis

Sub-pathway: (R)-pantothenate from (R)-pantoate and beta-alanine
Step 1 of 1: Pantothenate synthetase, gene panC (Amuc_0404), UniProt B2UND0, EC 6.3.2.1
  (R)-pantoate + beta-alanine + ATP = (R)-pantothenate + AMP + diphosphate + H(+) [RHEA:10912]
  Location: Cytoplasm
  Evidence for the pathway: by sequence model
